Organism: Oceanospirillales/Alteromonadales
Source: RegPrecise 3
Regulator type: Transcription factor
Regulation mode: repressor (activator)
Genomes: Marinobacter aqueolei (2 genes); Saccharophagus degradans 2-40 (2 genes); Oceanobacter sp. RED65 (5 genes); Oceanospirillum sp. MED92 (3 genes); Marinobacter sp. ELB17 (2 genes); Chromohalobacter salexigens DSM 3043 (3 genes); Reinekea sp. MED297 (2 genes); Hahella chejuensis KCTC 2396 (2 genes); Teredinibacter turnerae T7901 (2 genes); Alcanivorax borkumensis SK2 (2 genes); Marinomonas sp. MWYL1 (5 genes); Cellvibrio japonicus Ueda107 (2 genes)
Most common sites: ATGGTATTATTTCAC, GTGAAATAATACCAT, ATGAAAAAGATTCAC, GTGAATCTTTTTCAT, GTGAATAAAATTGAT, ATGAATTTTAATCAT

Regulated gene orthologs, most conserved first:
- metR (Homocysteine-responsive transcriptional regulator of methionine metabolism, LysR family): 10 of 12 genomes (Maqu_0810, Sde_0637, RED65_10519, MELB17_19816, Csal_0671, MED297_11750, HCH_01175, TERTU_4689, ABO_0862, CJA_2446)
- metE (5-methyltetrahydropteroyltriglutamate--homocysteine methyltransferase (EC 2.1.1.14)): 9 of 12 genomes (Maqu_0809, Sde_0638, MELB17_19821, Csal_0672, MED297_11745, HCH_01174, TERTU_4688, ABO_0861, CJA_2448)
- metE2 (Methionine synthase II, vitamin-B12 independent (EC 2.1.1.14)): 4 of 12 genomes (RED65_13427, MED92_05638, Csal_1563, Mmwyl1_0388)
- PF08908 (Protein of unknown function DUF1852): 3 of 12 genomes (RED65_13432, MED92_05643, Mmwyl1_0387)
- metH (5-methyltetrahydrofolate--homocysteine methyltransferase (EC 2.1.1.13)): 2 of 12 genomes (RED65_09029, MED92_04362)
- glyA (Serine hydroxymethyltransferase (EC 2.1.2.1)): 1 of 12 genomes (Mmwyl1_2283)
- gcvH (Glycine cleavage system H protein): 1 of 12 genomes (Mmwyl1_2284)
- gcvP (Glycine dehydrogenase [decarboxylating] (glycine cleavage system P protein) (EC 1.4.4.2)): 1 of 12 genomes (Mmwyl1_2285)

Regulog: MetR - Oceanospirillales/Alteromonadales
Biological process: Methionine biosynthesis
Effector: Homocysteine
Regulator family: LysR
